Aspartate Metabolism (SMP0000809, PW000787)

Organism: Escherichia coli
Category: Metabolite Pathway / Metabolic

Steps
1. L-Aspartic acid + Citrulline + Adenosine triphosphate => Adenosine monophosphate + Argininosuccinic acid + Pyrophosphate; catalysed by argininosuccinate synthase (argG)
2. Argininosuccinic acid => Fumaric acid + L-Arginine; catalysed by Argininosuccinate lyase (argH); EC 4.3.2.1
3. L-Aspartic acid + Inosinic acid + Guanosine triphosphate => Guanosine diphosphate + Adenylsuccinic acid + Phosphate; catalysed by adenylosuccinate synthase (purA); EC 6.3.4.4
4. Adenylsuccinic acid => Adenosine monophosphate + Fumaric acid; catalysed by adenylosuccinate lyase 2 (purB); EC 4.3.2.2; in Cytosol
5. Water + L-Aspartic acid + Oxygen => Hydrogen peroxide + Ammonia + Oxalacetic acid; catalysed by L-aspartate oxidase (nadB); EC 1.4.3.16
6. Oxalacetic acid + L-Glutamic acid => L-Aspartic acid + Oxoglutaric acid; catalysed by aspartate transaminase (aspC); in Cytosol
7. L-Aspartic acid => Ammonia + Fumaric acid; catalysed by aspartate ammonia-lyase (aspA); EC 4.3.1.1
8. Water + L-Aspartic acid + L-Glutamine + Adenosine triphosphate => L-Glutamic acid + L-Asparagine + Adenosine monophosphate + Pyrophosphate; catalysed by asparagine synthetase II (asnB); EC 6.3.5.4
9. L-Aspartic acid + Adenosine triphosphate + Ammonia => Adenosine monophosphate + L-Asparagine + Pyrophosphate; catalysed by asparagine synthetase (asnA); EC 6.3.1.1; in Cytosol
10. L-Aspartic acid => N-carbamoyl-L-aspartate; catalysed by aspartate carbamoyltransferase (pyrB, pyrI); EC 2.1.3.2

Linked pathways
NAD Biosynthesis (SMP0000849) via L-Aspartic acid; beta-Alanine Metabolism (SMP0000915) via L-Aspartic acid; TCA Cycle (SMP0000802) via Oxalacetic acid

Proteins
Aspartate aminotransferase (aspC, P00509); Aspartate--ammonia ligase (asnA, P00963); Argininosuccinate synthase (argG, P0A6E4); Aspartate carbamoyltransferase catalytic chain (pyrB, P0A786); Adenylosuccinate lyase (purB, P0AB89); Adenylosuccinate synthetase (purA, P0A7D4); Aspartate carbamoyltransferase regulatory chain (pyrI, P0A7F3); Aspartate ammonia-lyase (aspA, P0AC38); Asparagine synthetase B [glutamine-hydrolyzing] (asnB, P22106); L-aspartate oxidase (nadB, P10902); Argininosuccinate lyase (argH, P11447)

Metabolites
Adenosine monophosphate; Adenosine triphosphate; Adenylsuccinic acid; Ammonia; Argininosuccinic acid; Citrulline; Fumaric acid; Guanosine diphosphate; Guanosine triphosphate; Hydrogen peroxide; Inosinic acid; L-Arginine; L-Asparagine; L-Aspartic acid; L-Glutamic acid; L-Glutamine; N-carbamoyl-L-aspartate; Oxalacetic acid; Oxoglutaric acid; Oxygen; Phosphate; Pyrophosphate; Water

Description
Aspartate is synthesized from and broken down to oxaloacetate, a TCA cycle intermediate, via a reversible transamination reaction with glutamate. This reaction is catalyzed by the aminotransferase AspC or TyrB. Aspartate is a component of proteins and is involved in many biosyntheses pathways like NAD biosynthesis and beta-alanine metabolism. Aspartate can also be synthesized from fumaric acid through an aspartate ammonia lyase. Aspartate also participates in the synthesis of L-asparagine through two different methods, either through aspartate ammonia ligase or asparagine synthetase B. Aspartate is also a precursor of fumaric acid. Again it has two possible ways of synthesizing it. First set of reactions follows an adenylo succinate synthetase that yields adenylsuccinic acid and then adenylosuccinate lyase in turns leads to fumaric acid. The second way is through argininosuccinate synthase that yields argininosuccinic acid and then argininosuccinate lyase in turns leads to fumaric acid.

References
PMID 26443364, PMID 27292793, PMID 6117826, PMID 6357950, PMID 7686882, PMID 1973930, PMID 8905232, PMID 9278503, PMID 3897210, PMID 3521591, PMID 6378205, PMID 2841129, PMID 2187483, PMID 10425677, PMID 3541901, PMID 2987841, PMID 7610040, PMID 3058695, PMID 2123815, PMID 16738553, PMID 1729205